Pathway: polyunsaturated fatty acid biosynthesis
Organism: Impatiens balsamina (Balsam)

Class: Lipid metabolism

Member: Delta(12) acyl-lipid conjugase (11E,13E-forming), gene FADX, UniProt Q9SP62, EC 1.14.19.33
  a (9Z,12Z)-octadecadienoyl-containing glycerolipid + 2 Fe(II)-[cytochrome b5] + O2 + 2 H(+) = a (9Z,11E,13E)-octadecatrienoyl-containing glycerolipid + 2 Fe(III)-[cytochrome b5] + 2 H2O [RHEA:46368] PMID:10536026
  (9Z,12Z,15Z)-octadecatrienoyl-containing glycerolipid + 2 Fe(II)-[cytochrome b5] + O2 + 2 H(+) = a (9Z,11E,13E,15Z)-octadecatetraenoyl-containing glycerolipid + 2 Fe(III)-[cytochrome b5] + 2 H2O [RHEA:46372] PMID:10536026
  Location: Membrane; Multi-pass membrane protein
  Function: Converts linoleic acid to alpha-eleostearic acid (18:3(9Z,11E,13E)) and alpha-linolenic acid to alpha-parinaric acid (18:4(9Z,11E, 13E, 15Z)). Converts a single cis double bond at carbon 12 to two conjugated trans bonds at positions 11 and 13.
